kynureninase (EC 3.7.1.3): catalytic mechanism

Kynureninase is a pyridoxal-5'-phosphate (PLP)-dependent enzyme sourced from Pseudomonas fluorescens that catalyses the hydrolytic cleavage of L-kynurenine to anthranilic acid and L-alanine. This reaction is a key step in the catabolism of L-tryptophan. In fungi and vertebrates, kynurenine is first hydroxylated to 3-hydroxykynurenine - the preferred substrate of kynureninase in those organisms, resulting in 3-hydroxyanthranilate and L-alanine. Kynureninase also plays a role in the biosynthesis of NAD-(P)+. The product of kynureninase is subsequently converted by 3-hydroxyanthranilate-3,4-dioxygenase to quinolinic acid - a precursor of NAD-(P)+. Quinolinic acid is a neurotoxin due to it's agonist effects on N-methyl-D-aspartate receptor. Excessive levels of quinolinic acid have been implicated in a wide range of neurological disorders such as epilepsy, stroke and AIDS related dementia. Therefore, inhibitors of kynureninase are of interest as potential drugs for the treatment of these CNS disorders.
Reference protein: Kynureninase, kynU (P83788) of Pseudomonas fluorescens
Reaction: water (CHEBI:15377) + L-kynurenine zwitterion (CHEBI:57959) => hydron (CHEBI:15378) + L-alanine zwitterion (CHEBI:57972) + anthranilate (CHEBI:16567)

Mechanism proposal 1 (rating 3 of 3): Lys 227 binds PLP to Kynureninase. Electrophilicity of PLP is enhanced through close contact with Asp 201 which aids protonation of the pyridine ring. Phe 129 is Pi-stacked on top of the pyridine ring of PLP, stabilising the cofactor.The phosphate of PLPis protonated by Tyr226 which then accepts a proton from L-kynureninethus forming a hydrogen bond netewrok between PLP, Tyr226 and L-kynurenine. L-kynurenine displaces the Lys 227, binding to PLP, forming kynurenine external aldimine. Lys 227 deprotonates the alpha-carbon of the kynurenine external aldimine. Lys 227 protonates the C-4' of the quinonoid intermediate. Lys 227 deprotonates a water molecule, which performs nucleophilic attack upon the gamma-carbonyl of the ketimine intermediate. This forms the gem-diolate intermediate via deprotonation of Tyr226. The gem-diolate intermediate collapses, cleaving bond between the beta-carbon and gamma-carbon. Lys 227 protonates the beta-carbon of the enamine intermediate. Lys 227 deprotonates C-4' of the pyruvate ketimine intermediate. Lys 227 protonates the alanine quinonoid intermediate, giving alanine external aldimine. Lys 227 displaces L-alanine, releasing it.
Step 1. The phosphate of PLP accepts a proton from Tyr226 which then accepts a proton from the amine group of L-kynurenine which then nucleophilically attacks the carbon of the C-N bond between PLP and Lys227 and as a result releases Lys227.
Step 2. The secondary amine that results from the initial attack initiates an elimination of the covalently bound lysine, resulting in free PLP and lysine in a neutral state.
Step 3. Lys227 deprotonates the CH adjacent to the bound amine, resulting in double bond rearrangement as the PLP acts as an electron sink.
Step 4. The PLP feeds the electrons back, resulting in the C=C attached to the aromatic ring deprotonating Lys227
Step 5. Lys227 then abstracts a proton from water so that it can nucleophilically attack the carbon of the carbonyl in the Kyurenine ketimine intermediate. The oxygen of the carbonyl accepts a proton from Tyr226 which produces the gemdiol intermediate. Tyr266 then accepts a proton from the phosphate group.
Step 6. Tyr226 is deprotonated by the phosphate group of PLP so that in turn it can then deprotonate the hydroxyl group of the gemdiol intermediate which results in the cleavage of anthranilate from the enamine intermediate.
Step 7. The enamine accepts a proton on its beta carbon.
Step 8. Lys227 deprotonates the CH adjacent to the amine, resulting in double bond rearrangement as PLP acts as an electron sink.
Step 9. The PLP feeds the electrons back, resulting in the N=C bond deprotonating Lys227.
Step 10. Lys227 nucleophilically attacks the carbon of the C=N bond which results in the cleavage of L-alanine from PLP and its substitution for Lys227 and the proton on the phosphate group is lost to the environment which returns the active site back to its native state.
Chemical components: bimolecular nucleophilic addition, enzyme-substrate complex formation, inferred reaction step, overall product formed, bimolecular nucleophilic substitution, native state of enzyme regenerated, enzyme-substrate complex cleavage, rate-determining step, unimolecular elimination by the conjugate base, intermediate collapse, cofactor used, overall reactant used, intermediate formation, proton transfer
References: Three-Dimensional Structure of Kynureninase fromPseudomonas fluorescens†,‡ (PMID:14756555); The phosphate of pyridoxal-5'-phosphate is an acid/base catalyst in the mechanism of Pseudomonas fluorescens kynureninase. (PMID:24304904); Structure and mechanism of kynureninase. (PMID:24200862)

Catalytic residues:
- Tyr226 (Tyr226 in PDB 1qz9 chain A, CATH 3.40.640.10): hydrogen bond acceptor, hydrogen bond donor, proton acceptor, proton donor, proton relay
- Arg375 (Arg375 in PDB 1qz9 chain A, CATH 3.90.1150.10): electrostatic stabiliser
- Phe129 (Phe129 in PDB 1qz9 chain A, CATH 3.40.640.10): electrostatic stabiliser
- Asp201 (Asp201 in PDB 1qz9 chain A, CATH 3.40.640.10): electrostatic stabiliser
- Lys227 (Lys227 in PDB 1qz9 chain A, CATH 3.40.640.10): electron pair acceptor, nucleofuge, nucleophile, proton acceptor, proton donor
